MNXR177870: RXN3DJ-11100.c

Reaction: Ceramides (MNXM1106783) = CPD3DJ-82 (MNXM507086)
Not balanced or not checked.
Compounds:
- Ceramides (MNXM1106783; seedM:cpd26685), C4H7NO3*2, charge 0, SMILES [*]C(=O)N[C@@H](CO)[C@@H]([*])O
- CPD3DJ-82 (MNXM507086; seedM:cpd26597), C19H38NO3*, charge 0, SMILES [*]C(=O)N[C@@H](CO)[C@H](O)CCCCCCCCCCCCCCC

The same reaction in each source database:
- ModelSEED rxn26726 (RXN3DJ-11100.c): CPD3DJ-82 = 2 H+ + Ceramides
